MNXR112030: R08485

Reaction: harmaline (MNXM4609) = harmine (MNXM7410)
Not balanced or not checked.
EC numbers: 1.3.-.-

The same reaction in each source database:
- KEGG R08485: Harmaline <=> Harmine
- ModelSEED rxn12129 (R08485): Harmaline = 3 H+ + Harmine
